Organism: Homo sapiens
Source: CellTypist, cell subtype

Members (8):
- CAVIN1, CLEC4C, FCER1A, FCRL4, FOXH1, GATA2, PRSS57, TRBV11-1

Category: Megakaryocyte precursor